Increase, Vascular disrupting effects
Key event 2161, AOP-Wiki

Level of organisation: Individual
Upstream events: Angiogenesis dysfunction; Vascular barrier disruption; Impaired Platelet Aggregation; increased，Vascular endothelial dysfunction

Part of:
- Nrf2 inhibition leading to vascular disrupting effects via inflammation pathway (AOP 507, as adverse outcome)
- Nrf2 inhibition leading to vascular disrupting effects through activating HIF1α, Semaphorin 6A, and Dll4-Notch pathway (AOP 508, as adverse outcome)
- Nrf2 inhibition leading to vascular disrupting effects through activating apoptosis signal pathway and mitochondrial dysfunction (AOP 509, as adverse outcome)
- Demethylation of PPAR promotor leading to vascular disrupting effects (AOP 510, as adverse outcome)
- The AOP framework on ROS-mediated oxidative stress induced vascular disrupting effects (AOP 511, as adverse outcome)
- Adverse outcome pathway of PFAS-induced vascular disrupting effects  via activating oxidative stress related pathways (AOP 538, as adverse outcome)